Organism: Homo sapiens
Source: Almen2009, classes

Members (3):
- SIRPB1, SIRPB2, SIRPG

Category: Other;SIRP